MNXR150814: reaction in the MetaNetX namespace

Reaction: Lolitrem E (MNXM1100331) + a reduced flavin (MNXM728238) + O2 (MNXM735438) = lolitrem B (MNXM1100590) + an oxidized flavin (MNXM729100) + 2 H2O (WATER)
Not balanced or not checked.
Compounds:
- Lolitrem E (MNXM1100331; chebi:205504), C42H57NO7, charge 0, SMILES CC(C)=CCOC(C)(C)[C@H]1O[C@H]2CC[C@@]3(C)[C@@](O)(CC[C@H]4CC5=C(NC6=C5C5=C(C=C6)C(=O)[C@@H]6[C@@H](C5)C(C)(C)OC6(C)C)[C@@]43C)[C@]23O[C@@H]3[C@@H]1O
- a reduced flavin (MNXM728238; chebi:62787), C12H11N4O2*, charge 0, SMILES [*]N1C2=CC(C)=C(C)C=C2NC2=C1NC(=O)NC2=O
- O2 (MNXM735438; chebi:15379), O2, charge 0, SMILES O=O
- lolitrem B (MNXM1100590; metacycM:CPD-17202), C42H55NO7, charge 0, SMILES CC(C)=CC1OC2C3OC34[C@H](CC[C@]3(C)[C@@]5(C)C6=C(C[C@@H]5CC[C@@]43O)C3=C4CC5C(C(=O)C4=CC=C3N6)C(C)(C)OC5(C)C)O[C@@H]2C(C)(C)O1
- an oxidized flavin (MNXM729100; chebi:60531), C12H8N4O2*, charge -1, SMILES [*]N1C2=CC(C)=C(C)C=C2N=C2C(=O)[N-]C(=O)N=C21
- H2O (WATER; mnx:WATER), H2O, charge 0, SMILES [H]O[H]
EC numbers: 1.14.19

The same reaction in each source database:
- MetaCyc RXN-15968: lolitrem E + a reduced [NADPH-hemoprotein reductase] + dioxygen => lolitrem B + an oxidized [NADPH-hemoprotein reductase] + 2 H2O
